MNXR157489: Glycerol-3-digalactose galactohydrolase

Reaction: 3-(6-O-alpha-D-galactosyl-beta-D-Galactosyl)-sn-glycerol + H2O = Galactosylglycerol + D-Galactose
Not balanced or not checked.

The same reaction in each source database:
- BiGG G3DGGH_c (Glycerol-3-digalactose galactohydrolase): D-Galactose + Galactosylglycerol C9H18O8 = H2O H2O + 3-(6-O-alpha-D-galactosyl-beta-D-Galactosyl)-sn-glycerol
